Baculovirus IE2 Stimulates the Expression of Heat Shock Proteins in Insect and Mammalian Cells to Facilitate Its Proper Functioning
Baculovirus IE2 Stimulates the Expression of Heat Shock Proteins in Insect and Mammalian Cells to Facilitate Its Proper Functioning. Hsuan Tung, et al. PLoS One. 2016;11(2):e0148578. PMC4749218, F11

(A) Upon virus infection, IE2 is expressed and stimulates heat shock protein expression. The elevated levels of heat shock proteins further sustain IE2 transcription center formation, most likely by protecting it from degradation. The IE2 transcription centers activate or recruit several additional viral factors including IE1, Lef3 and DBP [], allowing the virus to maximize its amplification in the infected cells. (B) In the presence of KNK437-the heat shock response inhibitor-IE2 is rapidly degraded through the ubiquitin-proteasome pathway and fails to form mature transcription centers. The lack of IE2 nuclear body formation eventually contributes to lower levels of virus titer.
